# Lrrc4b
Organism: Mus musculus
Protein name: Leucine-rich repeat-containing protein 4B

Ligands in cell-cell communication lists:
1. Ptprf (Receptor-type tyrosine-protein phosphatase F): listed by Baccin 2020, ConnectomeDB2025, OmniPath ligrecextra; most lists have ligand and receptor the other way round; inferred from the human pair; membrane ligand; curators' verdict: correct; PMID 20139422, 23345436, 19467332
2. Ptprd (Receptor-type tyrosine-protein phosphatase delta): listed by ConnectomeDB2025; inferred from the human pair; PMID 23345436
3. Ptprs (Receptor-type tyrosine-protein phosphatase S): listed by ConnectomeDB2025; most lists have ligand and receptor the other way round; inferred from the human pair; PMID 20139422, 23345436